ATF7 (activating transcription factor 7)
Homo sapiens, PhosphoSitePlus regulatory sites

Protein type: C2H2-type zinc finger protein; DNA-binding; Transcription factor
UniProt: P17544

Modified sites with a known effect (3):
- T51 phosphorylation: SVIIADQtPTPTRFL | function: activity, induced; protein degradation; sumoylation; molecular association, regulation; ubiquitination | process: transcription, induced; signaling pathway regulation | protein binding: TAF12 (induced) | PMID 18950637; 21858082
- T53 phosphorylation: IIADQTPtPTRFLKN | function: protein degradation; molecular association, regulation; ubiquitination; phosphorylation | process: transcription, induced; signaling pathway regulation | protein binding: TAF12 (induced) | PMID 18950637; 21858082
- K107 sumoylation: STPDIKIkEEEPVEV | function: intracellular localization | process: transcription, inhibited | PMID 17264123; 18950637
